Regulated entity: KCNE3
Type: protein
Organism: Homo sapiens
Identifier: Q9Y6H6
Protein name: Potassium voltage-gated channel subfamily E member 3

Curated causal relations that act on it:
- PRKCD (Protein kinase C delta type) up-regulates the activity of KCNE3 by phosphorylation at Ser82 (LILGYTRsRKVDKRS).
  Evidence (PMID 21911611): Currents mediated by the complex formed by KCNQ1 and the mutant KCNE3-S82A β-subunit (mutation of the site for PKCdelta-promoted phosphorylation and modulation of the activity of KCNE3) showed rapid run-down and insensitivity to E2.